MNXR179117: Endotoxin Synthesis (lauroyl transferase)

Reaction: alpha-Kdo-(2->4)-alpha-Kdo-(2->6)-lipid IVA (E. coli) (MNXM1104740) + Dodecanoyl-ACP (MNXM726235) = KDO(2)-lipid IV(A) with laurate (MNXM731020) + ACP (MNXM740696)
Not balanced or not checked.

The same reaction in each source database:
- ModelSEED rxn30015 (Endotoxin Synthesis (lauroyl transferase); EDTXS1): 2 H+ + kdo2-lipid iva + Dodecanoyl-ACP = ACP + KDO(2)-lipid IV(A) with laurate
